Curated chemical-gene interactions, Comparative Toxicogenomics Database
Organism: Rattus norvegicus

The compound results in decreased expression of mRNA:
- Abcb11, Abcb4, Cyp27a1, Cyp7a1, Cyp8b1, Nr0b2, Nr1h4, Ppara, Slc10a1 (PMID 28552422)

The compound results in decreased activity of protein:
- Cyp2a3, Cyp2b1, Cyp2e1, Cyp3a2, Cyp3a23-3a1 (PMID 15879494)
- Cyp1a2, Cyp2a1, Cyp2c11, Cyp2c6 (PMID 12814958)

The compound results in decreased expression of protein:
- Abcb11, Abcb4, Nr1h4, Ppara, Slc10a1 (PMID 28552422)

The compound results in increased expression of mRNA:
- Abcc3 (PMID 28552422)
- Cyp1a1 (PMID 15670584)

The compound results in increased activity of protein:
- Ahr (PMID 15670584)
- Nr1i2 (PMID 17003103)

The compound results in increased expression of protein:
- Cyp7a1, Gpt (PMID 28552422)

Interactions in context:
- the compound results in increased expression of and results in decreased activity of CYP1A1 protein (PMID 15670584)

Effects on cell and tissue processes:
- the compound results in increased bile acid biosynthetic process, in Serum (PMID 30419252)
- the compound inhibits the reaction [metaxalone results in decreased cellular metabolic process], in Hepatocytes, Cells, Cultured (PMID 37442290)
- the compound results in increased cellular response to light stimulus, in Skin (PMID 18264593)
- the compound inhibits the reaction [metaxalone results in increased glutathione derivative metabolic process], in Hepatocytes, Cells, Cultured (PMID 37442290)
- the compound inhibits the reaction [[metaxalone results in increased glutathione derivative metabolic process] which results in increased abundance of metaxalone metabolite], in Hepatocytes, Cells, Cultured (PMID 37442290)
- the compound affects vitamin D biosynthetic process, in Serum (PMID 30419252)

Compound: Methoxsalen (MeSH D008730)
